Curated chemical-gene interactions, Comparative Toxicogenomics Database
Organism: Mus musculus

Effects on cell and tissue processes:
- the compound results in decreased behavioral response to acetic acid induced pain, in Body Regions (PMID 15619576)

Compound: 4,5-di-O-(E)-caffeoylquinic acid (MeSH C500583)
